Organism: Homo sapiens

Regulation collected from pathway and interaction resources:
NPS (Neuropeptide S) activates [this gene product] [CellChatDB, CellPhoneDB, CellTalkDB, Fantom5, Guide2Pharma, HPMR, KEGG, Ramilowski2015, STRING, Wang, connectomeDB2020, iTALK, scConnect; PMID 1531264815312640, 19732772, 15312648]
AR (Androgen receptor) regulates transcription of [this gene product] [HTRIdb; PMID 20610535]
E2F4 (Transcription factor E2F4) regulates transcription of [this gene product] [HTRIdb; PMID 17531812]
RORA (Nuclear receptor ROR-alpha) represses transcription of [this gene product] [TRRUST, DoRothEA confidence D; PMID 23565190]

Intercellular roles and location: cell surface, extracellular, intracellular, plasma membrane, plasma membrane transmembrane, receptor, transmembrane

Target: NPSR1
Identifier: Q6W5P4
Protein name: Neuropeptide S receptor